Reaction: 3-methylmuconolactone (MNXM3181) = 4-methylmuconolactone (MNXM3182)
Mass and charge balanced.
Compounds:
- 3-methylmuconolactone (MNXM3181; metacycM:CPD-10824), C7H7O4, charge -1, SMILES CC1=CC(=O)O[C@H]1CC(=O)[O-]
- 4-methylmuconolactone (MNXM3182; chebi:57888), C7H7O4, charge -1, SMILES CC1(CC(=O)[O-])C=CC(=O)O1

The same reaction in each source database:
- KEGG: 4-Methylmuconolactone <=> 3-Methylmuconolactone
- MetaCyc: 4-methylmuconolactone => 3-methylmuconolactone
- Rhea: 4-methylmuconolactone = 3-methylmuconolactone
- ModelSEED: 4-Methylmuconolactone = 3-Methylmuconolactone

Names: 4-carboxymethyl-4-methylbut-2-en-1,4-olide methylmutase; 4-Carboxymethyl-4-methylbut-2-en-1,4-olide methylmutase; 4-carboxymethyl-4-methylbutenolide mutase; 4-methyl-2-enelactone isomerase; 4-methyl-3-enelactone methyl isomerase; 4-methylmuconolactone methylisomerase; R04510
EC numbers: 5.4.99.14 (4-carboxymethyl-4-methylbutenolide mutase)
Source identifiers: KEGG R04510, MetaCyc 5.4.99.14-RXN, Rhea 19237, ModelSEED rxn03109
MetaNetX MNXR108936
